PLP1 (SGD:S000002591)
GO-CAM causal activity model. Organism: Saccharomyces cerevisiae S288C.

Annotated activities:
- PLP1 has G-protein beta/gamma-subunit complex binding [PMID 10749875]
- PLP1 acts in positive regulation of transcription by RNA polymerase II (part of cellular response to pheromone) [PMID 10749875]
- PLP1 acts in protein folding [PMID 16415341]
Other statements:
- PLP1 has no recorded location [GO_REF:0000015]